AHSA1 (Homo sapiens): relations recorded in Comparative Toxicogenomics Database
Gene-to-gene relations here were derived automatically, often by joining two papers through a shared chemical. They need not mean that one gene acts on the other.

AHSA1 has its expression controlled by FGF2 [PMID 37664457].
AHSA1 is affected by 4-phenylbutyric acid [PMID 14583596]; CGP 52608 [PMID 28238834]; Copper [PMID 24690739]; N(alpha)-methyl-L-tryptophan [PMID 31054353]; Silver [PMID 26014281]; Vitamin E [PMID 19244175]; Zinc deficiency [PMID 18593933]; acrylamide [PMID 32763439]; aflatoxin B1 [PMID 27153756]; antimycin A [PMID 33512557]; aristolochic acid A [PMID 33212167]; azoxystrobin [PMID 33512557]; bisphenol A [PMID 34186270]; cadmium dichloride [PMID 24527689]; celastrol [PMID 17010675]; chloropicrin [PMID 26352163]; copper(II) oxide [PMID 25470785]; copper(II) sulfate [PMID 19549813]; coumestrol [PMID 19167446]; crocidolite asbestos [PMID 29523930]; cyclosporin A [PMID 20106945, 25562108]; disulfiram [PMID 24690739]; gedunin [PMID 17010675]; hydrogen peroxide [PMID 20044591]; ivermectin [PMID 32959892].
AHSA1 is affected by megestrol acetate [PMID 16939895]; methylisothiazolinone [PMID 31629900]; microcystin RR [PMID 19111056]; picoxystrobin [PMID 33512557]; ribonucleotide; rotenone [PMID 33512557]; sodium arsenite [PMID 33939924, 34032870]; temozolomide [PMID 31758290]; tert-butyl hydroperoxide [PMID 15336504]; urethane [PMID 28818685].
AHSA1 is in a complex with CAPRIN1; RORA.